MNXR206731: reaction in the MetaNetX namespace

Reaction: 11R-hydroperoxy-(5Z,8Z,12E,14Z)-eicosatetraenoate + L-ascorbate + O2 = monodehydro-L-ascorbate radical + 9,11-cycloperoxy-15-hydroperoxy-5Z,13E-eicosadienoate
Not balanced or not checked.
Compounds:
- 11R-hydroperoxy-(5Z,8Z,12E,14Z)-eicosatetraenoate (MNXM1094912; chebi:82628), C20H31O4, charge -1, SMILES CCCCC/C=C\C=C\[C@@H](C/C=C\C/C=C\CCCC(=O)[O-])OO
- L-ascorbate (MNXM727871; chebi:38290), C6H7O6, charge -1, SMILES O=C1O[C@H]([C@@H](O)CO)C([O-])=C1O
- O2 (MNXM735438; chebi:15379), O2, charge 0, SMILES O=O
- monodehydro-L-ascorbate radical (MNXM1106976; chebi:59513), C6H6O6, charge -1, SMILES [O]C1=C([O-])C(=O)O[C@@H]1[C@@H](O)CO
- 9,11-cycloperoxy-15-hydroperoxy-5Z,13E-eicosadienoate (MNXM1560399; vmhM:CE5533), C20H31O6, charge -1, SMILES CCCCC[C@H](/C=C\[C@@H]1C2CC(OO2)[C@H]1C/C=C/CCCC(=O)[O-])OO

The same reaction in each source database:
- VMH RE3460C: O2 + L-ascorbate + 11-peroxy-5Z,8Z,12E,14Z-eicosatetraenoate => monodehydroascorbate(1-) + 9,11-cycloperoxy-15-hydroperoxy-5Z,13E-eicosadienoate
